Class: catalytic receptor

Ligands:
- DDR1/2 inhibitor 5n (inhibitor, inhibition; pKd 6.6; human; PMID 30075624)
- NVP-BHG712 (inhibitor, inhibition; pKd 7.9; human; PMID 29928781)
- NVP-BHG712 isomer (inhibitor, inhibition; pKd 7.1; human; PMID 29928781)
- cilofexor (inhibitor, inhibition; pKi 5.1; human; PMID 36792038)
- compound 20 [PMID: 23489211] (inhibitor, inhibition; pIC50 5.7; mouse; PMID 23489211)
- compound 66 [PMID: 19788238] (inhibitor, inhibition; pIC50 8.6; human; PMID 19788238)
- compound 8h [PMID: 21561767] (inhibitor, inhibition; pIC50 9.2; human; PMID 21561767)
- dorsomorphin (inhibitor, inhibition; pIC50 8.0; human; PMID 20932747)

Target: EPH receptor A2
Family: Type XIII RTKs: Ephrin receptor family
Genes: human EPHA2; mouse Epha2; rat Epha2